Caption: Canonical Notch signaling was activated through cleavage by TACE and γ-secretase and release the Notch intracellular fragments (NIC). NIC translocated to the nucleus and then binded with CSL to direct target genes expression. LKB1, one kind of upstream AMPK phosphorylating kinase initiated AMPK activation and AMPK phosphorylated ACC, whose process keeps the balanced between the Fatty acid oxidation and glycolysis during myocardial ischemia. Crosstalk between Notch and AMPK can occur through binding of LKB1 to NIC and activation of ACC. Collectively, these findings shed light on the new strategies for prevention of ischemic heart disease.
Paper: Cardioprotective actions of Notch1 against myocardial infarction via LKB1-dependent AMPK signaling pathway. Hui Yang, et al. Biochem Pharmacol. ;108:47-57. PMC4959604, Figure 6
Pathway figure: Cardioprotective actions of Notch1 against myocardial infarction via LKB1-dependent AMPK signaling pathway
